Ligand: CLE26
Organism: Arabidopsis thaliana
Protein name: CLAVATA3/ESR (CLE)-related protein 26

Receptors in cell-cell communication lists:
1. AT2G23950: listed by PlantPhoneDB; from literature
2. AT5G16590: listed by PlantPhoneDB; from BIOGRID
3. AT5G59650: listed by PlantPhoneDB; from IntAct; from BIOGRID
4. BAM1 (Leucine-rich repeat receptor-like serine/threonine-protein kinase BAM1): listed by PlantPhoneDB; from literature
5. BAM2 (Leucine-rich repeat receptor-like serine/threonine-protein kinase BAM2): listed by PlantPhoneDB; from literature
6. BAM3 (Leucine-rich repeat receptor-like serine/threonine-protein kinase BAM3): listed by PlantPhoneDB; from STRING
7. BRX (Protein BREVIS RADIX): listed by PlantPhoneDB; from STRING
8. CLV1 (Receptor protein kinase CLAVATA1): listed by PlantPhoneDB; from STRING
9. CLV2 (Receptor-like protein CLAVATA2): listed by PlantPhoneDB; from STRING; from literature
10. CRN (Inactive leucine-rich repeat receptor-like protein kinase CORYNE): listed by PlantPhoneDB; from STRING; from literature
11. IQD6 (Protein IQ-DOMAIN 6): listed by PlantPhoneDB; from IntAct; from BIOGRID
12. MAKR5 (Membrane-associated kinase regulator 5): listed by PlantPhoneDB; from STRING
13. NHL3 (NDR1/HIN1-like protein 3): listed by PlantPhoneDB; from IntAct; from BIOGRID
14. OPS (Protein OCTOPUS): listed by PlantPhoneDB; from STRING
15. WAK3 (Wall-associated receptor kinase 3): listed by PlantPhoneDB; from IntAct; from BIOGRID